Complex: WICH complex
Species: Mus musculus
Database: CORUM
Description: WICH is a member of the ISWI-containing chromatin remodelling complexes.
Synonyms: WSTF-ISWI chromatin remodeling complex
Functions: DNA topological change; protein binding; DNA binding; chromosome
Purification: pull down
Reference: PMID 11980720

Subunits (2):
- Smarca5 (SNF2 related chromatin remodeling ATPase 5): SWI/SNF-related matrix-associated actin-dependent regulator of chromatin subfamily A member 5 
- Baz1b (bromodomain adjacent to zinc finger domain, 1B): Tyrosine-protein kinase BAZ1B
